Curated chemical-gene interactions, Comparative Toxicogenomics Database
Organism: Mus musculus

The compound results in increased expression of protein:
- Icam1, Irak1, Mmp9, Myd88, Ptgs2, Tlr4, Traf6 (PMID 28495615)
- Ahr, Dct, Mitf, Th, Tyrp1 (PMID 28029781)

The compound results in increased expression of mRNA:
- Tlr4, Tlr5, Tlr9 (PMID 28495615)
- Ahr (PMID 28029781)

The compound results in increased phosphorylation of protein:
- Lyn, Syk (PMID 28495615)

The compound binds to protein:
- Ahr (PMID 28029781)

Interactions in context:
- ethyl 6-(N-(2-chloro-4-fluorophenyl)sulfamoyl)cyclohex-1-ene-1-carboxylate inhibits the reaction [the compound results in increased phosphorylation of LYN protein] (PMID 28495615)
- Acetylcysteine inhibits the reaction [the compound results in increased expression of MYD88 protein] (PMID 28495615)
- ethyl 6-(N-(2-chloro-4-fluorophenyl)sulfamoyl)cyclohex-1-ene-1-carboxylate inhibits the reaction [the compound results in increased expression of MYD88 protein] (PMID 28495615)
- Acetylcysteine inhibits the reaction [the compound results in increased expression of PTGS2 protein] (PMID 28495615)
- ethyl 6-(N-(2-chloro-4-fluorophenyl)sulfamoyl)cyclohex-1-ene-1-carboxylate inhibits the reaction [the compound results in increased phosphorylation of SYK protein] (PMID 28495615)
- Acetylcysteine inhibits the reaction [the compound results in increased expression of TLR4 protein] (PMID 28495615)
- ethyl 6-(N-(2-chloro-4-fluorophenyl)sulfamoyl)cyclohex-1-ene-1-carboxylate inhibits the reaction [the compound results in increased expression of TLR4 protein] (PMID 28495615)

Effects on cell and tissue processes:
- the compound results in increased calcium ion import, in Macrophages (PMID 28495615)
- the compound results in increased cAMP biosynthetic process, in Macrophages (PMID 28495615)
- the compound results in increased inositol trisphosphate biosynthetic process, in Macrophages (PMID 28495615)
- the compound results in increased lipid catabolic process, in Macrophages (PMID 28495615)
- ethyl 6-(N-(2-chloro-4-fluorophenyl)sulfamoyl)cyclohex-1-ene-1-carboxylate inhibits the reaction [the compound results in increased lipid catabolic process], in Macrophages (PMID 28495615)
- the compound results in increased nitric oxide biosynthetic process, in Macrophages (PMID 28495615)
- the compound results in increased phagocytosis, in Macrophages (PMID 28495615)
- the compound results in increased positive regulation of cell death, in Melanocytes, Cells, Cultured (PMID 28029781)
- the compound results in increased positive regulation of melanin biosynthetic process, in Skin (PMID 28029781)
- the compound results in increased positive regulation of melanin biosynthetic process, in Melanocytes, Cells, Cultured (PMID 28029781)
- the compound results in increased prostaglandin biosynthetic process, in Macrophages (PMID 28495615)
- the compound results in increased protein oxidation, in Macrophages (PMID 28495615)
- ethyl 6-(N-(2-chloro-4-fluorophenyl)sulfamoyl)cyclohex-1-ene-1-carboxylate inhibits the reaction [the compound results in increased protein oxidation], in Macrophages (PMID 28495615)

Compound: benzanthrone (MeSH C012768)
